MNXR168773: reaction in the MetaNetX namespace

Reaction: 3 malonyl-CoA (MNXM1106093) + 12-methyltridecanoyl-CoA (MNXM145721) + 3 H(+) (MNXM1) = 3 CO2 (MNXM13) + 4-hydroxy-6-(13-methyl-2-oxotetradecyl)pyran-2-one (MNXM146953) + 4 CoA (MNXM727276)
Mass and charge balanced.

The same reaction in each source database:
- Rhea 45944: 12-methyltridecanoyl-CoA + 3 malonyl-CoA + 3 H(+) = 4-hydroxy-6-(13-methyl-2-oxotetradecyl)pyran-2-one + 3 CO2 + 4 CoA
